Relations of Homo sapiens SIRT2 in PhosphoSitePlus, through Pathway Commons

SIRT2 has its phosphorylation controlled by CDK1 [PMID 17488717, 17516032, 18332217, 18510355, 19413330, 20886841 and 14 more]; CDK2 [PMID 17488717, 17516032, 18332217, 18510355, 19413330, 20886841 and 15 more]; PRKAA1 [PMID 24446434]; SRC [PMID 24996174].